Pathway figure: Schematic illustration showing the effects of the sympathetic nervous system (SNS) and the renin–angiotensin system (RAS) on cancer development
Paper: The Complex Connection Between Myocardial Dysfunction and Cancer Beyond Cardiotoxicity: Shared Risk Factors and Common Molecular Pathways. Andrea Ágnes Molnár, et al. Int J Mol Sci. 2024 Dec;25(23). PMC11642109, F1
Candidate Homo sapiens genes, from OCR of the figure and alias matching: ACE2, AGT, RAP1A, MTOR, GATA1, STAT3

Caption: Schematic illustration showing the effects of the sympathetic nervous system (SNS) and the renin–angiotensin system (RAS) on cancer development. The binding of epinephrine and norepinephrine to the β-adrenergic receptor leads to the activation of adenylyl cyclase and the conversion of ATP into cAMP, which activates two major pathways. In the first pathway, the PKA pathway phosphorylates multiple target proteins, including transcription factors of the CREB/ATF and GATA families and β-adrenergic receptor kinase (BARK). The phosphorylation of BARK leads to the recruitment of β-arrestin, which activates Src kinase, resulting in the activation of transcription factors such as STAT3. In the second pathway, the cAMP activation of the exchange protein activated by adenylyl cyclase (EPAC) leads to the Rap1A-mediated stimulation of the B-Raf/mitogen-activated protein kinase signaling pathway, affecting gene transcription. Overall, β-adrenergic signaling results in the upregulation of genes involved in inflammation and the downregulation of genes involved in anti-tumor immune responses. The RAS pathway interacts with two main downstream routes, the Ras/RAF/MEK/ERK pathway and the PI3K/AKT/mTOR pathway, both promoting cellular proliferation. Angiotensin II binds to the AT1 receptor (AT1R), initiating processes that promote cancer development. In contrast, the angiotensin II/AT2 receptor (AT2R) and angiotensin 1-7/Mas receptor (MasR) pathways support anti-cancer activity by inhibiting cell proliferation
